Slc25a39 (MGI:MGI:1196386)
Organism: Mus musculus
Type: Gene Ontology causal activity model

Other statements:
- Slc25a39 (located in mitochondrion (part of brain)) [PMID 14651853]
- Slc25a39 (located in mitochondrion (part of liver)) [PMID 14651853]
- Slc25a39 (located in mitochondrion (part of metanephros)) [PMID 14651853]
- Slc25a39 (located in mitochondrion) [PMID 18614015]